Soat1: innate immunity interactions
Curated in InnateDB. Organism: Mus musculus.

Eed physically associates with Soat1 (physical association). coimmunoprecipitation, stem cell, embryo, PMID 24457600